Neurologic Deficits
Organism: Homo sapiens
Source: DisGeNet, disease

Members (5):
1. ALDH5A1, ATP7A, CNDP1, GDNF, PITX3